MYOC: innate immunity interactions
Curated in InnateDB. Organism: Homo sapiens.

EGR1 interacts with MYOC (physical association; MYOC dna). chromatin immunoprecipitation assay, prostate cancer cell line, PMID 19032775